Reaction: Alcohols + phosphate = Orthophosphoric-Monoesters + H2O
Not balanced or not checked.
Compounds:
- Alcohols (MNXM491162; seedM:cpd22318), HO*, charge 0, SMILES [*]O[H]
- phosphate (MNXM9; chebi:43474), HO4P, charge -2, SMILES [H]OP(=O)([O-])[O-]
- Orthophosphoric-Monoesters (MNXM588547; seedM:cpd27729), HO4P*, charge -1, SMILES [*]OP(=O)([O-])O[H]
- H2O (WATER; mnx:WATER), H2O, charge 0, SMILES [H]O[H]

The same reaction in each source database:
- ModelSEED: H2O + Orthophosphoric-Monoesters = Phosphate + H+ + Alcohols

Names: alkaline phosphomonoesterase; ALKAPHOSPHA-RXN.c; alkaline phenyl phosphatase; alkaline phosphatase; alkaline phosphohydrolase; glycerophosphatase; orthophosphoric-monoester phosphohydrolase (alkaline optimum); phosphate-monoester phosphohydrolase (alkaline optimum); phosphomonoesterase; ALKAPHOSPHA-RXN.p; ACID-PHOSPHATASE-RXN.e; ACID-PHOSPHATASE-RXN.n; acid phosphatase
EC numbers: 3.1.3.1 (alkaline phosphatase); 3.1.3.2 (acid phosphatase)
Source identifiers: ModelSEED rxn19037, ModelSEED rxn19135, ModelSEED rxn38012, ModelSEED rxn38013
MetaNetX MNXR175249
